EC 1.18.1.6: adrenodoxin-NADP(+) reductase

Other names: adrenodoxin reductase; nicotinamide adenine dinucleotide phosphate-adrenodoxin reductase
Class: Oxidoreductases (EC 1.-.-.-) > Acting on iron-sulfur proteins as donors (EC 1.18.-.-) > With NAD(+) or NADP(+) as acceptor (EC 1.18.1.-)
Reaction catalysed:
- 2 reduced [adrenodoxin] + NADP(+) + H(+) = 2 oxidized [adrenodoxin] + NADPH
Rhea reactions: 2 reduced [adrenodoxin] + NADP(+) + H(+) = 2 oxidized [adrenodoxin] + NADPH (RHEA:42312)
Comments:
- The enzyme, which transfers electrons from NADPH to adrenodoxin molecules, is the first component in the mitochondrial cytochrome P450 electron transfer systems, and is involved in the biosynthesis of all steroid hormones.
Cofactors recorded on its proteins: FAD (10)
Pathways recorded on its proteins:
- Steroid metabolism (6)

Swiss-Prot proteins (10 in 10 organisms):
- Arabidopsis thaliana (Mouse-ear cress): MFDR (Q8W3L1)
- Bos taurus (Bovine): FDXR (P08165)
- Dictyostelium discoideum (Social amoeba): fdxr (Q54KG7)
- Drosophila melanogaster (Fruit fly): dare (Q9V3T9)
- Homo sapiens (Human): FDXR (P22570)
- Mus musculus (Mouse): Fdxr (Q61578)
- Rattus norvegicus (Rat): Fdxr (P56522)
- Saccharomyces cerevisiae (strain ATCC 204508 / S288c) (Baker's yeast): ARH1 (P48360)
- Salvelinus fontinalis (Brook trout) (Salmo fontinalis): fdxr (P82861)
- Schizosaccharomyces pombe (strain 972 / ATCC 24843) (Fission yeast): arh1 (O59710)
